Reaction: 3-hydroxy-3-methylbut-1-ene (MNXM19337) + NADP(+) (MNXM5) = pentanal (MNXM730613) + NADPH (MNXM738702)
Not balanced or not checked.

The same reaction in each source database:
- ModelSEED: NADP + H+ + methylbutenol = NADPH + pentanal

Names: alcohol dehydrogenase [NAD(P)+]; ALCOHOL-DEHYDROGENASE-NADP+-RXN.c.metaexp.CPD-13614_CPD-9053_NADP_NADPH; alcohol dehydrogenase [NAD(P)]; alcohol:NAD(P)+ oxidoreductase; aldehyde reductase (NADPH/NADH); retinal reductase; alcohol dehydrogenase [NAD(P)(+)]
EC numbers: 1.1.1.71 (alcohol dehydrogenase [NAD(P)(+)])
Source identifiers: ModelSEED rxn35990
MetaNetX MNXR181325
